A KEGG ortholog group

Reactions catalysed:
  2-Dehydro-3-deoxy-6-phospho-D-galactonate <=> Pyruvate + D-Glyceraldehyde 3-phosphate (R01064)

Pathways:
  Galactose metabolism (map00052)
  Metabolic pathways (map01100)

Modules:
  Galactonate degradation, De Ley-Doudoroff pathway, galactonate => glycerate-3P (M00552)

Functional classification:
  Enzymes > 4. Lyases > 4.1  Carbon-carbon lyases > 4.1.2  Aldehyde-lyases > 4.1.2.21  2-dehydro-3-deoxy-6-phosphogalactonate aldolase

The ortholog described above: 2-dehydro-3-deoxyphosphogalactonate aldolase
KEGG ortholog K01631
Symbol: dgoA
EC: 4.1.2.21

Genes in model organisms:
  Escherichia coli K-12 MG1655: dgoA

Cross-references:
  COG: COG0800
  GO: 0008674

References:
  Walters MJ et al. Characterization and crystal structure of Escherichia coli KDPGal aldolase. Bioorg Med Chem 16:710-20 (2008) doi:10.1016/j.bmc.2007.10.043
